Wdhd1: innate immunity interactions
Curated in InnateDB. Organism: Mus musculus.

Tet2 interacts with Wdhd1 (physical association). coimmunoprecipitation, dendritic cell, bone marrow, PMID 26287468